NIMA
Organism: Homo sapiens
Source: UniProt family, subfamily

Members (11):
NEK1, NEK10, NEK11, NEK2, NEK3, NEK4, NEK5, NEK6, NEK7, NEK8, NEK9